Organism: Yersinia pestis bv. Antiqua (strain Antiqua)

Sub-pathway: chorismate from D-erythrose 4-phosphate and phosphoenolpyruvate
Step 2 of 7: 3-dehydroquinate synthase, gene aroB (YPA_3317), UniProt Q1C2P3, EC 4.2.3.4
  7-phospho-2-dehydro-3-deoxy-D-arabino-heptonate = 3-dehydroquinate + phosphate [RHEA:21968]
  Cofactors: Co(2+), Zn(2+), NAD(+)
  Location: Cytoplasm
  Function: Catalyzes the conversion of 3-deoxy-D-arabino-heptulosonate 7-phosphate (DAHP) to dehydroquinate (DHQ).
  Evidence for the pathway: by sequence model
Step 3 of 7: 3-dehydroquinate dehydratase, gene aroQ (YPA_3673), UniProt Q1C1N7, EC 4.2.1.10
  3-dehydroquinate = 3-dehydroshikimate + H2O [RHEA:21096]
  Function: Catalyzes a trans-dehydration via an enolate intermediate.
  Evidence for the pathway: by sequence model
Step 4 of 7: Shikimate dehydrogenase (NADP(+)), gene aroE (YPA_3226), UniProt Q1C2Y4, EC 1.1.1.25
  shikimate + NADP(+) = 3-dehydroshikimate + NADPH + H(+) [RHEA:17737]
  Function: Involved in the biosynthesis of the chorismate, which leads to the biosynthesis of aromatic amino acids. Catalyzes the reversible NADPH linked reduction of 3-dehydroshikimate (DHSA) to yield shikimate (SA).
  Evidence for the pathway: by sequence model
Step 5 of 7: Shikimate kinase 1, gene aroK (YPA_3318), UniProt Q1C2P2, EC 2.7.1.71
  shikimate + ATP = 3-phosphoshikimate + ADP + H(+) [RHEA:13121]
  Cofactors: Mg(2+)
  Location: Cytoplasm
  Function: Catalyzes the specific phosphorylation of the 3-hydroxyl group of shikimic acid using ATP as a cosubstrate.
  Evidence for the pathway: by sequence model
Step 5 of 7: Shikimate kinase 2, gene aroL (YPA_2707), UniProt Q1C4F3, EC 2.7.1.71
  shikimate + ATP = 3-phosphoshikimate + ADP + H(+) [RHEA:13121]
  Cofactors: Mg(2+)
  Location: Cytoplasm
  Function: Catalyzes the specific phosphorylation of the 3-hydroxyl group of shikimic acid using ATP as a cosubstrate.
  Evidence for the pathway: by sequence model
Step 6 of 7: 3-phosphoshikimate 1-carboxyvinyltransferase, gene aroA (YPA_0681), UniProt Q1CA73, EC 2.5.1.19
  3-phosphoshikimate + phosphoenolpyruvate => 5-O-(1-carboxyvinyl)-3-phosphoshikimate + phosphate [RHEA:21256]
  Location: Cytoplasm
  Evidence for the pathway: by sequence model
Step 7 of 7: Chorismate synthase, gene aroC (YPA_2092), UniProt Q1C664, EC 4.2.3.5
  5-O-(1-carboxyvinyl)-3-phosphoshikimate = chorismate + phosphate [RHEA:21020]
  Cofactors: FMNH2
  Evidence for the pathway: by sequence model

Pathway: chorismate biosynthesis (metabolic intermediate biosynthesis) in Yersinia pestis bv. Antiqua (strain Antiqua).
